PTH2: pathway-derived functional interactions
Reactome functional interaction network. Organism: Homo sapiens.

PTH2 is acted on by [catalysis, same complex, shared input] GNAS, GNB1, GNG2.
PTH2 is acted on by [catalysis, shared input] ADORA2B.
PTH2 is functionally linked, without direction, to [same complex, shared input] PTH1R, PTH2R.